1-O-alkyl-2-acyl-sn-glycero-3-phosphocholine (cpd39853) in ModelSEED biochemistry

formula C9H18NO7PR2, charge 0; SMILES *OC[C@H](COP(=O)([O-])OCC[N+](C)(C)C)OC(*)=O

Synonyms: 2-acyl-1-alkyl-sn-glycero-3-phosphocholine betaines; 2-acyl-1-alkyl-sn-glycero-3-phosphocholines

ChEBI 36702

Formed in:
- 1-Alkyl-sn-glycero-3-phosphocholine + an acyl-CoA <=> CoA + 1-O-alkyl-2-acyl-sn-glycero-3-phosphocholine (rxn49585)
- CDPcholine + 1-O-alkyl-2-acyl-sn-glycerol <=> CMP + H+ + 1-O-alkyl-2-acyl-sn-glycero-3-phosphocholine (rxn50478)
Consumed in:
- 1-Alkyl-sn-glycero-3-phosphoethanolamine + 1-O-alkyl-2-acyl-sn-glycero-3-phosphocholine <=> 1-Alkyl-sn-glycero-3-phosphocholine + 1-Alkyl-2-acylglycerophosphoethanolamine (rxn49379)
- H2O + 1-O-alkyl-2-acyl-sn-glycero-3-phosphocholine <=> Carboxylic acid + 1-Alkyl-sn-glycero-3-phosphocholine (rxn50488)
- Sphingoid + 1-O-alkyl-2-acyl-sn-glycero-3-phosphocholine <=> H+ + 1-Alkyl-sn-glycero-3-phosphocholine + an N-acylsphing-4-enine (rxn51955)
- 1-Alkenylglycerophosphoethanolamine + 1-O-alkyl-2-acyl-sn-glycero-3-phosphocholine <=> 1-Alkyl-sn-glycero-3-phosphocholine + 1-O-(1Z-alkenyl)-2-acyl-sn-glycero-3-phosphoethanolamine (rxn51961)